CDK5R1
Organism: Homo sapiens
Modification: phosphorylation
Protein name: Cyclin-dependent kinase 5 activator 1

Substrates and sites (the sources may list a subunit or partner of the modifying enzyme):
1. BACE1: Thr252 [SIGNOR; PMID 26317805]
2. DCX: Ser28 [HPRD, KEA, PhosphoSite, SIGNOR, Sparser; PMID 14741103, 33405953]; Ser287 [HPRD, KEA, SIGNOR; PMID 14741103]; Thr289 [HPRD, KEA, SIGNOR; PMID 14741103, 15099191]; Ser297 [HPRD, KEA, REACH, RLIMS-P, SIGNOR, Sparser; PMID 14741103, 15099191, 15632197, 17482550, 20090853, 20688183, 24658276, 25964735, 28701917, 28980356, 33396266, 33405953]; Ser306 [HPRD, KEA, SIGNOR; PMID 14741103, 15345747]; Thr326 [HPRD, KEA, SIGNOR; PMID 14741103]; Ser332 [HPRD, KEA, REACH, SIGNOR; PMID 14741103, 20715151]; Thr336 [HPRD, KEA, SIGNOR; PMID 14741103]; Ser339 [HPRD, KEA, SIGNOR, Sparser; PMID 14741103, 33405953]
3. MAP2K1: Thr286 [HPRD, KEA, PhosphoSite, SIGNOR, phosphoELM; PMID 11684694, 18691976, 15665076, 8157000]
4. MAPT: Ser235 [HPRD, KEA, PhosphoSite, SIGNOR, Sparser; PMID 12387894, 17287340, 19651622, 20068231, 7566346, 9565682, 9771888, 9832145, 21215781, 27641626]; Thr498 [HPRD, REACH, SIGNOR, Sparser; PMID 11181841, 12387894, 18510355, 21671254, 31698798, 34814918, 7566346, 9199504, 9771888, 9832145]; Ser516 [HPRD, REACH, SIGNOR, Sparser; PMID 11086171, 12071639, 12387894, 17078951, 19413330, 20508838, 24268883, 31698798, 7566346, 9565682, 9771888]; Ser519 [HPRD, KEA, REACH, SIGNOR, Sparser; PMID 12226093, 12387894, 1330687, 19413330, 19415658, 7566346, 9199504, 9565682, 9771888, 9832145, 15302935, 11086171, 12071639, 24268883, 24367683, 26944284, 27641626, 28785087, 31698798]; Thr522 [HPRD, KEA, REACH, SIGNOR, Sparser; PMID 11181841, 12226093, 19413330, 19562805, 9199504, 9565682, 9771888, 12387894, 12435421, 9546672, 9832145, 12071639, 17078951, 21848865, 26944284, 27641626, 31698798]; Thr529 [SIGNOR; PMID 12387894]; Ser531 [SIGNOR; PMID 12387894]; Thr534 [HPRD, KEA, SIGNOR; PMID 11181841, 12387894, 2387894, 7566346, 9832145]; Thr548 [SIGNOR; PMID 12387894, 21215781]; Ser552 [HPRD, KEA, SIGNOR; PMID 12387894, 17287340, 19651622, 20068231, 7566346, 9565682, 9771888, 9832145]; Ser713 [HPRD, KEA, SIGNOR; PMID 11181841, 1181841, 12387894, 7566346, 9565682, 9832145]; Ser721 [SIGNOR; PMID 12387894]
5. NDEL1: Thr219 [HPRD, KEA, PhosphoSite, REACH, SIGNOR, Sparser, phosphoELM; PMID 12796778, 18669648, 20068231, 17242355, 24785679, 26944284]
6. SUDS3: Ser228 [KEA, SIGNOR; PMID 15489224]
7. TP53: Ser315 [HPRD, KEA, PhosphoSite, SIGNOR, phosphoELM; PMID 10884347, 12064478, 17287340, 19413330, 19664995, 14702041, 16552184, 92065884]
8. VRK3: Ser108 [PhosphoSite, REACH, RLIMS-P, SIGNOR, Sparser; PMID 27346674]